A KEGG ortholog group

[Reactions catalysed]
Reduced FMN + NAD+ <=> FMN + NADH + H+ (R05705)
FADH2 + NAD+ <=> FAD + NADH + H+ (R09748)
Reduced riboflavin + NAD+ <=> Riboflavin + NADH + H+ (R09750)

[Pathways]
Riboflavin metabolism (map00740)
Metabolic pathways (map01100)

[Functional classification]
Enzymes > 1. Oxidoreductases > 1.5  Acting on the CH-NH group of donors > 1.5.1  With NAD+ or NADP+ as acceptor > 1.5.1.36  flavin reductase (NADH)

Name of this ortholog: flavin reductase (NADH) subunit 1
KEGG ortholog K22393
Symbol: nfr1
EC: 1.5.1.36

[Cross-references]
COG: COG0431
GO: 0036382

[References]
Hertzberger R et al. H(2)O(2) production in species of the Lactobacillus acidophilus group: a central role for a novel NADH-dependent flavin reductase. Appl Environ Microbiol 80:2229-39 (2014) PMID:24487531
